Mitochondrial Electron Transport Chain
Source: PathBank, through Pathway Commons. Organism: Homo sapiens.
Pathway Commons derived these pairs by rule from the database's reactions. Any PMIDs belong to those reactions, and may not test the pair.

Network:
GAPDH catalyses a step that precedes the step catalysed by GPD1.
Each of SDHA, SDHB, SDHC, SDHD catalyses a step that precedes the step catalysed by NDUFA1, UQCRC1.
UQCRC1 catalyses a step that precedes the step catalysed by SDHA, SDHB, SDHC, SDHD.
succinic acid is consumed under control of SDHA, SDHB, SDHC, SDHD.
sn-glycerol 3-phosphate is consumed under control of GPD2.
Each of dihydroxyacetone phosphate, NADH is consumed under control of GPD1.
ADP is consumed under control of ATP5F1A, ATP5F1B, ATP5F1C, ATP5F1D, ATP5F1E, ATP5MC2, ATP5PB [PMID 11959398, 12110673, 15528193]; MT-ATP6.
glyceraldehyde 3-phosphate is consumed under control of GAPDH.
coenzyme Q10 is consumed under control of GPD2; NDUFA1 [PMID 7180843, 9878551, 11695836, 12231006, 12837546, 14741580 and 5 more]; SDHA, SDHB, SDHC, SDHD [PMID 8682198, 14249115, 14946179, 15652751, 15987702, 16143825 and 7 more].
ubiquinol-8 is consumed under control of UQCRC1.
succinic acid is used to produce fumaric acid, ubiquinol-8.
sn-glycerol 3-phosphate is used to produce dihydroxyacetone phosphate, ubiquinol-8.
Each of dihydroxyacetone phosphate, NADH is used to produce NAD(+), sn-glycerol 3-phosphate.
ADP is used to produce ATP.
glyceraldehyde 3-phosphate is used to produce Glyceric acid 1,3-biphosphate.
coenzyme Q10 is used to produce dihydroxyacetone phosphate, fumaric acid, ubiquinol-8.
ubiquinol-8 is used to produce coenzyme Q10.
Each of ATP5F1A, ATP5F1B, ATP5F1C, ATP5F1D, ATP5F1E, ATP5MC2, ATP5PB, MT-ATP6 controls production of ATP.
GAPDH controls production of Glyceric acid 1,3-biphosphate.
GPD1 controls production of NAD(+), sn-glycerol 3-phosphate.
GPD2 controls production of dihydroxyacetone phosphate, ubiquinol-8.
NDUFA1 controls production of ubiquinol-8.
Each of SDHA, SDHB, SDHC, SDHD controls production of fumaric acid, ubiquinol-8.
UQCRC1 controls production of coenzyme Q10.
Each of succinic acid, sn-glycerol 3-phosphate reacts with coenzyme Q10.
dihydroxyacetone phosphate reacts with NADH.
SLC37A4 controls transport of the chemical phosphate(3-).
Found in complexes with one another: SDHA, SDHB, SDHC, SDHD [PMID 11803021, 14681455, 30030361].

Genes (18): ATP5F1A, ATP5F1B, ATP5F1C, ATP5F1D, ATP5F1E, ATP5MC2, ATP5PB, GAPDH, GPD1, GPD2, MT-ATP6, NDUFA1, SDHA, SDHB, SDHC, SDHD, SLC37A4, UQCRC1
Small molecules (13): ADP; ATP; Glyceric acid 1,3-biphosphate; NAD(+); NADH; coenzyme Q10; dihydroxyacetone phosphate; fumaric acid; glyceraldehyde 3-phosphate; phosphate(3-); sn-glycerol 3-phosphate; succinic acid; ubiquinol-8